# probable acetyltransferase (PA5432)

Organism: Pseudomonas aeruginosa PAO1
Location: Cytoplasmic
Specific function: N-acetyltransferase activity

## Gene Ontology
Function: N-acetyltransferase activity